MNXR168321: reaction in the MetaNetX namespace

Reaction: an N-acylsphing-4-enine (MNXM1364138) + 1,2-dihexadecanoyl-sn-glycero-3-phosphocholine (MNXM32122) = a sphingomyelin (MNXM1364429) + 1,2-dihexadecanoyl-sn-glycerol (MNXM3132)
Not balanced or not checked.
Compounds:
- an N-acylsphing-4-enine (MNXM1364138; chebi:52639), C19H36NO3*, charge 0, SMILES [*]C(=O)N[C@@H](CO)[C@H](O)/C=C/CCCCCCCCCCCCC
- 1,2-dihexadecanoyl-sn-glycero-3-phosphocholine (MNXM32122; chebi:72999), C40H80NO8P, charge 0, SMILES CCCCCCCCCCCCCCCC(=O)OC[C@H](COP(=O)([O-])OCC[N+](C)(C)C)OC(=O)CCCCCCCCCCCCCCC
- a sphingomyelin (MNXM1364429; chebi:17636), C24H48N2O6P*, charge 0, SMILES [*]C(=O)N[C@@H](COP(=O)([O-])OCC[N+](C)(C)C)[C@H](O)/C=C/CCCCCCCCCCCCC
- 1,2-dihexadecanoyl-sn-glycerol (MNXM3132; chebi:82929), C35H68O5, charge 0, SMILES CCCCCCCCCCCCCCCC(=O)OC[C@H](CO)OC(=O)CCCCCCCCCCCCCCC

The same reaction in each source database:
- Rhea 43324: 1,2-dihexadecanoyl-sn-glycero-3-phosphocholine + an N-acylsphing-4-enine = 1,2-dihexadecanoyl-sn-glycerol + a sphingomyelin
